Aminoacyl-tRNA biosynthesis in Saccharomyces cerevisiae S288C
Subsystem of Smallbone2013 - Yeast metabolic model with modular rate law (BioModels BIOMD0000000472), a genome-scale metabolic model of Saccharomyces cerevisiae S288C. It holds 20 reactions.
The model assigns no subsystems; reactions are grouped by the KEGG pathway of their KEGG reaction, so a group may be only a fragment of its pathway.

1. alanyl-tRNA synthetase (r_0157)
   ATP + L-alanine + tRNA(Ala) ⇌ Ala-tRNA(Ala) + AMP + diphosphate  (cell)

2. arginyl-tRNA synthetase (r_0209)
   ATP + L-arginine + tRNA(Arg) ⇌ AMP + Arg-tRNA(Arg) + diphosphate  (cell)

3. Asparaginyl-tRNA synthetase (r_0212)
   ATP + L-asparagine + tRNA(Asn) ⇌ AMP + Asn-tRNA(Asn) + diphosphate  (cell)

4. Aspartyl-tRNA synthetase (r_0220)
   ATP + L-aspartate + tRNA(Asp) ⇌ AMP + Asp-tRNA(Asp) + diphosphate  (cell)

5. cysteinyl-tRNA synthetase (r_0313)
   ATP + L-cysteine + tRNA(Cys) ⇌ AMP + Cys-tRNA(Cys) + diphosphate  (cell)

6. glutaminyl-tRNA synthetase (r_0478)
   ATP + L-glutamine + tRNA(Gln) ⇌ AMP + diphosphate + Gln-tRNA(Gln)  (cell)

7. glutamyl-tRNA synthetase (r_0479)
   ATP + L-glutamate + tRNA(Glu) ⇌ AMP + diphosphate + Glu-tRNA(Glu)  (cell)

8. glycyl-tRNA synthetase (r_0512)
   ATP + L-glycine + tRNA(Gly) ⇌ AMP + diphosphate + Gly-tRNA(Gly)  (cell)

9. histidyl-tRNA synthetase (r_0539)
   ATP + L-histidine + tRNA(His) ⇌ AMP + diphosphate + His-tRNA(His)  (cell)

10. isoleucyl-tRNA synthetase (r_0665)
   ATP + L-isoleucine + tRNA(Ile) ⇌ AMP + diphosphate + Ile-tRNA(Ile)  (cell)

11. leucyl-tRNA synthetase (r_0701)
   ATP + L-leucine + tRNA(Leu) ⇌ AMP + diphosphate + Leu-tRNA(Leu)  (cell)

12. lysyl-tRNA synthetase (r_0711)
   ATP + L-lysine + tRNA(Lys) ⇌ AMP + diphosphate + Lys-tRNA(Lys)  (cell)

13. methionyl-tRNA synthetase (r_0729)
   ATP + L-methionine + tRNA(Met) ⇌ AMP + diphosphate + Met-tRNA(Met)  (cell)

14. phenylalanyl-tRNA synthetase (r_0852)
   ATP + L-phenylalanine + tRNA(Phe) ⇌ AMP + diphosphate + Phe-tRNA(Phe)  (cell)

15. prolyl-tRNA synthetase (r_0941)
   ATP + L-proline + tRNA(Pro) ⇌ AMP + diphosphate + Pro-tRNA(Pro)  (cell)

16. seryl-tRNA synthetase (r_0995)
   ATP + L-serine + tRNA(Ser) ⇌ AMP + diphosphate + Ser-tRNA(Ser)  (cell)

17. threonyl-tRNA synthetase (r_1042)
   ATP + L-threonine + tRNA(Thr) ⇌ AMP + diphosphate + Thr-tRNA(Thr)  (cell)

18. tryptophanyl-tRNA synthetase (r_1057)
   ATP + L-tryptophan + tRNA(Trp) ⇌ AMP + diphosphate + Trp-tRNA(Trp)  (cell)

19. tyrosyl-tRNA synthetase (r_1066)
   ATP + L-tyrosine + tRNA(Tyr) ⇌ AMP + diphosphate + Tyr-tRNA(Tyr)  (cell)

20. valyl-tRNA synthetase (r_1089)
   ATP + L-valine + tRNA(Val) ⇌ AMP + diphosphate + Val-tRNA(Val)  (cell)